A glycan

Properties:
  Mass: 714.7 (Ser/Thr)
  Composition: (Gal)1 (GalNAc)2 (LFuc)1 (Ser/Thr)1

Classification:
  Blood groups and carbohydrate antigens [br08110.html] > ABO blood group
  Glycan epitopes [br08111.html]

The glycan described above: (Gal)1 (GalNAc)2 (LFuc)1 (Ser/Thr)1
KEGG glycan G00224

Cross-references:
  CCSD
  GlyTouCan: G99315PE
  JCGGDB: JCGG-STR021050

References:
  Gerken TA et al. Determination of the site-specific oligosaccharide distribution of the O-glycans attached to the porcine submaxillary mucin tandem repeat. Further evidence for the modulation of O-glycans side chain structures by peptide sequence. J Biol Chem 277:7736-51 (2002) PMID:11777921
  Wu AM. Carbohydrate structural units in glycoproteins and polysaccharides as important ligands for Gal and GalNAc reactive lectins. J Biomed Sci 10:676-88 (2003) PMID:14631106
